Organism: Geobacter metallireducens (strain ATCC 53774 / DSM 7210 / GS-15)

Sub-pathway: UDP from UMP (UMPK route)
Step 1 of 1: Uridylate kinase, gene pyrH (Gmet_1252), UniProt Q39W86, EC 2.7.4.22
  UMP + ATP = UDP + ADP [RHEA:24400]
  Regulation: Allosterically activated by GTP. Inhibited by UTP.
  Location: Cytoplasm
  Evidence for the pathway: by sequence model

Sub-pathway: CTP from UDP
Step 2 of 2: CTP synthase, gene pyrG (Gmet_1276), UniProt Q39W62, EC 6.3.4.2
  UTP + L-glutamine + ATP + H2O = CTP + L-glutamate + ADP + phosphate + 2 H(+) [RHEA:26426]
  L-glutamine + H2O = L-glutamate + NH4(+) [RHEA:15889]
  UTP + NH4(+) + ATP = CTP + ADP + phosphate + 2 H(+) [RHEA:16597]
  Regulation: Allosterically activated by GTP, when glutamine is the substrate; GTP has no effect on the reaction when ammonia is the substrate. The allosteric effector GTP functions by stabilizing the protein conformation that binds the tetrahedral intermediate(s) formed during glutamine hydrolysis. Inhibited by the product CTP, via allosteric rather than competitive inhibition.
  Function: Catalyzes the ATP-dependent amination of UTP to CTP with either L-glutamine or ammonia as the source of nitrogen. Regulates intracellular CTP levels through interactions with the four ribonucleotide triphosphates.
  Evidence for the pathway: by sequence model

Pathway: CTP biosynthesis via de novo pathway (pyrimidine metabolism) in Geobacter metallireducens (strain ATCC 53774 / DSM 7210 / GS-15).
